manganese-dependent inorganic pyrophosphatase
KEGG ortholog K15986
Symbol: ppaC
EC: 3.6.1.1

Pathways
* Oxidative phosphorylation (map00190)

Functional classification
* Enzymes > 3. Hydrolases > 3.6  Acting on acid anhydrides > 3.6.1  In phosphorus-containing anhydrides > 3.6.1.1  inorganic diphosphatase

Genes in model organisms
* Bacillus subtilis subsp. subtilis 168: ppaC

Cross-references
* COG: COG1227
* GO: 0004427

References
* Young TW et al. Bacillus subtilis ORF yybQ encodes a manganese-dependent inorganic pyrophosphatase with distinctive properties: the first of a new class of soluble pyrophosphatase? Microbiology 144 ( Pt 9):2563-71 (1998) PMID:9782505
